Reaction: D-glucose (MNXM1364061) + (20S)-ginsenoside Rh2 (MNXM18064) = (20S)-ginsenoside Rg3 (MNXM725959) + H2O (WATER)
Mass and charge balanced.
Compounds:
- D-glucose (MNXM1364061; chebi:4167), C6H12O6, charge 0, SMILES OC[C@H]1OC(O)[C@H](O)[C@@H](O)[C@@H]1O
- (20S)-ginsenoside Rh2 (MNXM18064; chebi:77147), C36H62O8, charge 0, SMILES CC(C)=CCC[C@](C)(O)[C@H]1CC[C@]2(C)[C@@H]1[C@H](O)C[C@@H]1[C@@]3(C)CC[C@H](O[C@@H]4O[C@H](CO)[C@@H](O)[C@H](O)[C@H]4O)C(C)(C)[C@@H]3CC[C@]12C
- (20S)-ginsenoside Rg3 (MNXM725959; chebi:67991), C42H72O13, charge 0, SMILES CC(C)=CCC[C@](C)(O)[C@H]1CC[C@]2(C)[C@@H]1[C@H](O)C[C@@H]1[C@@]3(C)CC[C@H](O[C@@H]4O[C@H](CO)[C@@H](O)[C@H](O)[C@H]4O[C@@H]4O[C@H](CO)[C@@H](O)[C@H](O)[C@H]4O)C(C)(C)[C@@H]3CC[C@]12C
- H2O (WATER; mnx:WATER), H2O, charge 0, SMILES [H]O[H]

The same reaction in each source database:
- MetaCyc: (20S)-ginsenoside Rg3 + H2O => (20S)-ginsenoside Rh2 + D-glucopyranose
- Rhea: (20S)-ginsenoside Rg3 + H2O = (20S)-ginsenoside Rh2 + D-glucose
- ModelSEED: H2O + 20(S)-ginsenoside Rg3 = D-Glucose + ginsenoside Rh2

Names: ginsenosidase type I
EC numbers: 3.2.1.193 (ginsenosidase type I)
Source identifiers: MetaCyc RXN-11142, Rhea 59060, ModelSEED rxn48498
MetaNetX MNXR116732
